Pathway figure: Canonical Wnt/Beta-catenin signaling pathway
Paper: New Insights about the Wnt/β-Catenin Signaling Pathway in Primary Bone Tumors and Their Microenvironment: A Promising Target to Develop Therapeutic Strategies?. Geoffroy Danieau, et al. Int J Mol Sci. 2019 Aug;20(15):3751. PMC6696068, F1
Text mining of the figure suggests these Homo sapiens genes: APC, TNKS, GSK3B, BCL9, BIRC5, CCND1

Caption: The canonical Wnt/β-catenin signaling pathway. Left panel: in the absence of Wnt ligand, β-catenin is sequestered by a protein complex composed of dishevelled (Dvl), adenomatous polyposis coli (APC), Axin1/2, Wilms tumor gene on X chromosome protein (WTX) and two kinases responsible for the phosphorylation of β-catenin, CK1α (casein kinase 1 alpha) and GSK3β (glycogen synthase kinase 3 beta). Then, YAP/TAZ (yes-associated protein/transcriptional co-Activator with a PDZ-binding domain) proteins recruit β-TrCP (beta-transducin-repeat-containing protein), a ubiquitin ligase responsible for the ubiquitination of β-catenin and its degradation by the proteasome pathway. In the nucleus, the transcriptional proteins of the TCF/LEF family (T-cell factor/lymphoid enhancer-binding factor) interact with the transcriptional repressors groucho/TLE (transducin-like cnhancer of split), recruiting histone deacetylases (HDACs) responsible for repressing transcription. Right panel: Binding of the Wnt ligands to the frizzled (Fzd) receptor and low-density-lipoprotein-related protein 5/6 (LRP5/6) co-receptor complex induces the recruitment of the scaffold protein Dvl to Fzd and leads to LRP5/6 phosphorylation (P) by CK1α and GSK3β kinases. The β-catenin destruction complex is then trapped to the membrane through Axin/Fzd interaction, leading to its inactivation. In parallel, Axin proteins are degraded following poly-ADP-ribosylation by tankyrases (TNKS). Newly synthesized β-catenin accumulates in the cytoplasm and translocates into the nucleus where it interacts with the transcription factors of the TCF/LEF family and with histones modifying co-activators p300 or CREB binding protein (CBP), B cell CLL/lymphoma 9 (BCL-9), brahma-related gene 1 (BRG1), and pygopus. These transcription complexes activate the transcription of target genes such as cMYC, AXIN2, BIRC5 or CCND1.
